Pathway: L-asparagine biosynthesis
Organism: Dictyostelium discoideum (Social amoeba)

Class: Amino-acid biosynthesis

Sub-pathway: L-asparagine from L-aspartate (L-Gln route)
Step 1 of 1: Probable asparagine synthetase [glutamine-hydrolyzing], gene asns, UniProt Q54MB4, EC 6.3.5.4
  L-aspartate + L-glutamine + ATP + H2O = L-asparagine + L-glutamate + AMP + diphosphate + H(+) [RHEA:12228]
